Reaction: Decylplastoquinol (MNXM1099677) + all-trans-lycopene (MNXM1364638) = Decylplastoquinone (MNXM1099678) + all-trans-neurosporene (MNXM1370532)
Not balanced or not checked.

The same reaction in each source database:
- SABIO-RK: Neurosporene + Decylplastoquinone = Lycopene + Decylplastoquinol

Names: 9,9'-di-cis-zeta-carotene desaturase
EC numbers: 1.3.5.6 (9,9'-di-cis-zeta-carotene desaturase)
Source identifiers: SABIO-RK 14310
MetaNetX MNXR172199
